EC 2.7.1.197, protein-Npi-phosphohistidine---D-mannitol phosphotransferase (SABIO-RK enzyme)
Other names: D-mannitol PTS permease
Class: Transferases > Transferring phosphorous-containing groups > Phosphotransferases with an alcohol group as acceptor

Reactions measured:
- Protein N-phosphohistidine + D-Mannitol <-> D-Mannitol 1-phosphate + Protein histidine